Reaction: Tetracenomycin D3 <=> Tetracenomycin D3 methylester
KEGG reaction R06709

## Equation
Tetracenomycin D3 <=> Tetracenomycin D3 methylester

## Compounds
* Tetracenomycin D3 (C12368, C20H12O8)
* Tetracenomycin D3 methylester (C12375, C21H14O8)

## Substrate-product pairs
* Tetracenomycin D3 / Tetracenomycin D3 methylester (RC00460)

## Pathways
* Biosynthesis of type II polyketide products (map01057)
